IES4 (SGD:S000005715)
GO-CAM causal activity model. Organism: Saccharomyces cerevisiae S288C.

Annotated activities:
- IES4 has no recorded molecular function [GO_REF:0000015]
- IES4 acts in telomere maintenance via recombination [PMID 23390378]
- IES4 acts in DNA damage response [PMID 17693258]
Other statements:
- IES4 (located in nucleus) [PMID 14562095]
- IES4 (part of Ino80 complex) [PMID 24034245]